Pathway figure: Sal and Das together synergistically inhibited the BRCA1 pathway in the MDA-MB-468 cell line
Paper: Transcriptomic insight into salinomycin mechanisms in breast cancer cell lines: synergistic effects with dasatinib and induction of estrogen receptor β. Vanessa Bellat, et al. BMC Cancer. 2020;20:661. PMC7364656, F7
Text mining of the figure suggests these Homo sapiens genes: ATRIP, ATR, ATM, ENG, STAT1, BARD1, ATF1, MSH6, BACH1, MLH1, RAD50, PLK1, MRE11

Caption: Sal and Das together synergistically inhibited the BRCA1 pathway in the MDA-MB-468 cell line. A schematic diagram showing how the drug combination inhibited the BRAC1 pathway. The drug combination selectively suppressed the genes associated with the formation of complex B within the BRCA1 pathway
